Text mining of the figure suggests these Homo sapiens genes: SGPL1, SPHK1, SFTA3, RBM14, KANK2, CACYBP, TP53INP1, TSACC, RBM14-RBM4

Caption: S1P is synthesized from serine and palmitoyl-CoA by a de novo pathway or from the ubiquitous membrane lipid sphingolipia (SMD). Sphingosine is produced by hydrolysis of ceramides, which can be recycled by acylation, a process known as the “rescue pathway” that can lead to ccramide regeneration. In the cell membrane and cytoplasm, sphinganine is converted to S1P by sphinganine kinases (SphKs). Finally, SIP is cleaved by SIP cleaver (SPL) or dephosphorylated to hexadecaneal and phosphothanolamine
Paper: How do sphingosine-1-phosphate affect immune cells to resolve inflammation?. Gehui Sun, et al. Front Immunol. 2024;15(NA). PMC10932966, F2
Pathway figure: S1P is synthesized from serine and palmitoyl-CoA by a de novo pathway or from the ubiquitous membrane lipid sphingolipia (SMD)
